Biosynthesis of Rubrin in Pseudoalteromonas rubra 

Organism: Pseudoalteromonas rubra  (NCBI taxon 43658)
Biosynthetic class: ribosomal, RiPP (RiPP type Cyptide; precursor peptide KNC66709.1, core WHHYN)
Locus: KNC66709.1. Evidence linking the locus to the compound: Heterologous expression [url:https://doi.org/10.1021/jacs.3c07140]
Annotation: completeness complete, quality high, entry retired (validation failed).

Compounds
- Rubrin: C36H39N11O8, 753.2983 Da; class Macrocyclic; SMILES NC(C[C@H](NC([C@H](CC1=CC=C(O)C(C2=CC=C3C(NC=C3C[C@@H](C(N[C@@H](CC4=CNC=N4)C(N[C@H]5CC6=CNC=N6)=O)=O)N)=C2)=C1)NC5=O)=O)C(O)=O)=O; bioactivity: anti-Gram-negative at 128.0 µg/mL, anti-Gram-positive at 64.0 µg/mL, antifungal at 128.0 ng/mL; structure evidence: NMR [doi:10.1021/jacs.3c07140]

Annotated genes
- KNC66709.1: precursor

Enzyme order: Trp C-7′-to-Tyr C-6 aromatic crosslinkin => rubrin (NC(C[C@H](NC([C@H](CC1=CC=C(O)C(C2=CC=C3C(NC=C3C[C@@H](C(N[C@@H](CC4=CNC=N4)C(N[C@H]5CC6=CNC=N6)=O)=O)N)=C2)=C1)NC5=O)=O)C(O)=O)=O) [url:https://doi.org/10.1021/jacs.3c07140]

References: url:https://doi.org/10.1021/jacs.3c07140, doi:10.1021/jacs.3c07140